# UDP-N-acetylglucosamine 4,6-dehydratase
KEGG ortholog K28372
Symbol: pdeG
EC: 4.2.1.135

Reactions catalysed
  UDP-N-acetyl-alpha-D-glucosamine <=> UDP-2-acetamido-4-dehydro-2,6-dideoxyglucose + H2O (R10266)

Pathways
  O-Antigen nucleotide sugar biosynthesis (map00541)
  Metabolic pathways (map01100)
  Biosynthesis of nucleotide sugars (map01250)

Modules
  UDP-QuiNAc biosynthesis, UDP-GlcNAc => UDP-QuiNAc (M01009)

Functional classification
  Enzymes > 4. Lyases > 4.2  Carbon-oxygen lyases > 4.2.1  Hydro-lyases > 4.2.1.135  UDP-N-acetylglucosamine 4,6-dehydratase (configuration-retaining)

Cross-references
  COG: COG0451

References
  Hwang S et al. The Biosynthesis of UDP-D-QuiNAc in Bacillus cereus ATCC 14579. PLoS One 10:e0133790 (2015) doi:10.1371/journal.pone.0133790
